FLT3 (Homo sapiens): relations recorded in PhosphoSitePlus

FLT3 controls phosphorylation of IDH1 [PMID 18180459, 21253578, 23882028, 24927040, 25814448, 30862724]; IDH2 [PMID 34289383]; PDHA1 [PMID 16497976, 17360941, 18083107, 18180459, 18220336, 19276368 and 22 more]; PDK1 [PMID 22195962, 26942675]; PTPN11 [PMID 15592455, 15951569, 16464493, 16493040, 16497976, 16946300 and 45 more]; SIRT3 [PMID 34289383].